Possible Homo sapiens genes, matched automatically to the figure's text: VHL, HIF1A, SETD2, ARNT, PSMA1, PSMA2, PSMA3, PSMA4, PSMA5, PSMA6, PSMA7, PSMA8, PSMB1, PSMB10, PSMB2, PSMB3, PSMB4, PSMB5, PSMB6, PSMB7, PSMB8, PSMB9, PSMC1, PSMC2, PSMC3, PSMC4, PSMC5, PSMC6, PSMD1, PSMD10, PSMD11, PSMD12, PSMD13, PSMD14, PSMD2, PSMD3, PSMD4, PSMD5, PSMD6, PSMD7, PSMD8, PSMD9, PSME1, PSME2, PSME3, PSMF1, SEM1, USP5, CREBBP, EIF4E, OPN1LW, PAG1, PCBP4, EP300

Caption: Regulation of HIF pathway. Under normoxia, HIFα protein is hydroxylated by PHDs and subsequently recognized by pVHL and degraded through the ubiquitin–proteasome pathway. In hypoxia, PHD activity is inhibited by the decreased O2 levels and thus HIFα hydroxylation. HIFα is therefore stabilized and translocated into the nucleus, dimerizes with HIF1β, and activates the expression of hypoxia responsive genes with additional transcriptional co-factors, such as CBP/P300. Ub = ubiquitin.
Paper: Hypoxia and Hypoxia-Inducible Factor Signaling in Muscular Dystrophies: Cause and Consequences. Thuy-Hang Nguyen, et al. Int J Mol Sci. 2021 Jul;22(13):7220. PMC8269128, F1
Pathway figure: Hypoxia and Hypoxia-Inducible Factor Signaling in Muscular Dystrophies: Cause and Consequences
